Cardiorenal benefits of vericiguat
Diabetes and Heart Failure: A Literature Review, Reflection and Outlook. Xiya Li, et al. Biomedicines. 2024 Jul;12(7). PMC11274420, F4

Mechanism of cardiorenal benefits of vericiguat. Vericiguat is the first sGC agonist that can directly stimulate sGC or synergize with endogenous NO to jointly increase intracellular levels of cGMP, leading to smooth muscle relaxation and vasodilation. By repairing damage to NO-sGC-cGMP, a cellular signaling pathway, the three major target organs, heart, blood vessels, and kidneys, are benefited. By Figdraw. SCG, soluble guanylate cyclase; NO, nitric oxide; cGMP, cyclic guanosine monophosphate; GTP, guanosine triphosphate
